Organism: Bacillus pumilus (strain SAFR-032)

Sub-pathway: L-isoleucine from 2-oxobutanoate
Step 2 of 4: Ketol-acid reductoisomerase (NADP(+)), gene ilvC (BPUM_2470), UniProt A8FFW6, EC 1.1.1.86
  (2R)-2,3-dihydroxy-3-methylbutanoate + NADP(+) = (2S)-2-acetolactate + NADPH + H(+) [RHEA:22068]
  (2R,3R)-2,3-dihydroxy-3-methylpentanoate + NADP(+) = (S)-2-ethyl-2-hydroxy-3-oxobutanoate + NADPH + H(+) [RHEA:13493]
  Cofactors: Mg(2+)
  Evidence for the pathway: by sequence model
Step 3 of 4: Dihydroxy-acid dehydratase, gene ilvD (BPUM_1922), UniProt A8FEC5, EC 4.2.1.9
  (2R)-2,3-dihydroxy-3-methylbutanoate => 3-methyl-2-oxobutanoate + H2O [RHEA:24809]
  (2R,3R)-2,3-dihydroxy-3-methylpentanoate => (S)-3-methyl-2-oxopentanoate + H2O [RHEA:27694]
  Cofactors: [2Fe-2S] cluster, Mg(2+)
  Function: Functions in the biosynthesis of branched-chain amino acids. Catalyzes the dehydration of (2R,3R)-2,3-dihydroxy-3-methylpentanoate (2,3-dihydroxy-3-methylvalerate) into 2-oxo-3-methylpentanoate (2-oxo-3-methylvalerate) and of (2R)-2,3-dihydroxy-3-methylbutanoate (2,3-dihydroxyisovalerate) into 2-oxo-3-methylbutanoate (2-oxoisovalerate), the penultimate precursor to L-isoleucine and L-valine, respectively.
  Evidence for the pathway: by sequence model

Pathway: L-isoleucine biosynthesis (amino-acid biosynthesis) in Bacillus pumilus (strain SAFR-032).
